Type: synthetic organic, approved drug

Targets:
CYP11B1 [CYP11B1] (inhibitor, inhibition, non-selective; pIC50 8.5; human; PMID 24899257)
CYP11B2 [CYP11B2] (inhibitor, inhibition, non-selective; pIC50 9.7; human; PMID 24899257)

Ligand: osilodrostat